One subsystem of iEcolC_1368, a genome-scale metabolic model of Escherichia coli ATCC 8739: 1 reaction.

reaction | equation | compartment | EC | gene rule | PMID
Urocanase | H2O + Urocanate → 4-Imidazolone-5-propanoate | cytosol | 4.2.1.49 | - | - Closed in the default model.

Subsystem: Histidine metabolism